Chromium
Tilapia, Comparative Toxicogenomics Database, MeSH D002857

Interactions in context:
- Chromium promotes the reaction [Glucose results in increased activity of PFK protein] (PMID 8410367)
